Organism: Homo sapiens

Regulation collected from pathway and interaction resources:
- Signalling regulators without a cited paper, each inhibits [this gene product]: SGK1 [Wang]
- Binding partners, no direction known: ACY3 [HINT, HuRI, IntAct; PMID 26871637, 25416956, 32296183]

Intercellular roles and location: intracellular

Target: PMM2
Identifier: O15305
Protein name: Phosphomannomutase 2